DNA-(apurinic or apyrimidinic site) lyase (gene APEX1, UniProt P27695, HMDBP10647, locus 14q11.2); also called AP endonuclease 1, APEN, APEX nuclease, Apurinic-apyrimidinic endonuclease 1, Protein REF-1

Organism: Homo sapiens
Type: enzyme
EC: 3.1.11.2, 3.1.21.-
Location: Nucleus
General function: Involved in DNA binding
Specific function: Repairs oxidative DNA damages in vitro. May have a role in protection against cell lethality and suppression of mutations. Removes the blocking groups from the 3'-termini of the DNA strand breaks generated by ionizing radiations and bleomycin
Domains: Exo_endo_phos (PF03372)

Associated metabolites
Magnesium; Lucanthone (PMID 15330152)

Gene Ontology
Component: intracellular; cell part
Function: nuclease activity; endonuclease activity; dna binding; nucleic acid binding; hydrolase activity, acting on ester bonds; hydrolase activity; catalytic activity; binding
Process: dna repair; dna metabolic process; cellular macromolecule metabolic process; macromolecule metabolic process; metabolic process

References
PMID 15489334, PMID 15592455, PMID 19608861, PMID 9110174, PMID 1383925, PMID 1719477, PMID 1380454, PMID 1380694, PMID 1627644, PMID 8086453, PMID 1722334, PMID 1371347, PMID 1284593, PMID 8932375, PMID 11286553, PMID 9351835, PMID 10667800, PMID 12524539